Peracetic acid
KEGG drug D03467
Also called: Acecide (TN)

[Properties]
Formula: C2H4O3
Exact mass: 76.0160
Mol weight: 76.05

[Efficacy]
Disinfectant

[Classification]
Therapeutic category of drugs in Japan > 7  Agents not mainly for therapeutic purpose > 73  Public health agents > 732  Germicides and disinfectants > 7321  Alcohols and aldehydes
New drug approvals in Japan [br08318.html] > Drugs with new active ingredients

[Comment]
Therapeutic category: 7321
Product: D03467<JP>

[Cross-references]
CAS: 79-21-0
PubChem: 47205840
ChEBI: 42530
PDB-CCD: F50[PDBj]
LigandBox: D03467
J-GLOBAL: J2.833I
